A mathematical model


Rules and equations
- d(a)/dt = K - ((1 + alpha + beta) * a + a * g^2)
- d(g)/dt = (1 - alpha) * a + a * g^2 - (L + gamma * g)
- C_0 = k2
- C_1 = sqrt(k2 / k4)
- C_2 = sqrt(k2 / k4)
- A = C_1 * a
- G = C_2 * g
- alpha = k3 / k2
- beta = k6 / k2
- gamma = k7 / k2
- K = sqrt(k0^2 * k4 / k2^3)
- L = sqrt(km^2 * k4 / k2^3)

Parameters
tau; a = 7.68e-08; g = 3.43e-08; k2 = 0.0006; k3 = 4.8e-06; k6 = 0.000891; k7 = 0.006831; k0 = 8.7831e-11; k4 = 2.1e+12; km = 6.9001e-14

This is Jelic2005_HypothalamicPituitaryAdrenal (BioModels MODEL1006230013).

Publication: PMID 16112688

This a model from the article:
Mathematical modeling of the hypothalamic-pituitary-adrenal system activity.
Jelic S, Cupic Z, Kolar-Anic L. Math Biosci 2005 Oct;197(2):173-87 16112688 ,
Abstract:
Mathematical modeling has proven to be valuable in understanding of the complex biological systems dynamics. In the present report we have developed an initial model of the hypothalamic-pituitary-adrenal system self-regulatory activity. A four-dimensional non-linear differential equation model of the hormone secretion was formulated and used to analyze plasma cortisol levels in humans. The aim of this work was to explore in greater detail the role of this system in normal, homeostatic, conditions, since it is the first and unavoidable step in further understanding of the role of this complex neuroendocrine system in pathophysiological conditions. Neither the underlying mechanisms nor the physiological significance of this system are fully understood yet.
This model was taken from the CellML repository and automatically converted to SBML.
The original model was: Jelic S, Cupic Z, Kolar-Anic L. (2005) - version=1.0
The original CellML model was created by:
Catherine Lloyd
The University of Auckland